ERBB4: pathway-derived functional interactions
Reactome functional interaction network. Organism: Homo sapiens.

ERBB4 acts on [activation, same complex, shared input] GRB2, SHC1, STAT5A, STAT5B, WWOX.
ERBB4 acts on [activation] MAPK1, MAPK3, MDM2.
ERBB4 acts on [catalysis, inhibition, same complex, shared input] ERBB2.
ERBB4 acts on [catalysis, same complex, shared input] RPS27A, UBA52, UBB, UBC.
ERBB4 acts on [catalysis] AKT1, AKT2, AKT3, HRAS, KRAS, NRAS, PRKCE, PRKCG, PRKCI, PRKCQ, PRKD1, PRKD2, PRKD3, SPRY1.
ERBB4 acts on and is inhibited (-) by [catalysis, inhibition] SPRY2.
ERBB4 inhibits (-) [inhibition] ACTN2, CAMK2A, CAMK2B, DLG1, DLG2, DLG3, GRIN1, GRIN2A, LRRC7, NEFL.
ERBB4 inhibits (-) and is acted on by [activation, inhibition, same complex, shared input] DLG4.
ERBB4 inhibits (-) and is acted on by [catalysis, inhibition, same complex, same reaction, shared input] SRC.
ERBB4 is acted on by [activation, catalysis] ADAM17.
ERBB4 is acted on by [activation, same complex, shared input] ITCH, NEDD4, WWP1.
ERBB4 is acted on by [activation] IL1RAP, IL1RL1, IL33, IRAK1, IRAK4, LRIG1, MYD88, TRAF6.
ERBB4 is acted on by [catalysis, same complex, shared input] HBEGF.
ERBB4 is acted on by [catalysis] APH1A, APH1B, AREG, CBL, CBLB, CBLC, NCSTN, PSEN1, PSEN2, PSENEN, TGFA.
ERBB4 is functionally linked, without direction, to [activation, inhibition, same complex, shared input] YAP1.
ERBB4 is functionally linked, without direction, to [activation, inhibition] GRIN2B.
ERBB4 is functionally linked, without direction, to [catalysis, inhibition] PTPN12.
ERBB4 is functionally linked, without direction, to [same complex, shared input] BTC, CBFA2T3, DIAPH1, EGF, EGFR, ERBB3, EREG, ESR1, FYN, GAB1, GAB2, GAB3, GABRA1, GABRB1, GABRB2, GABRB3, GABRG2, GABRG3, GABRQ, JAK2, MATK, MEMO1, NCOR1, NRG1, NRG2, NRG3, NRG4, PIK3CA, PIK3CB, PIK3R1, PLCG1, PRL, PRLR, PTK6, RASA1, RASAL2, RHOA, SHC3, SOS1, SOS2, STAT1, STAT4, STAT6, TAB2.
ERBB4 is functionally linked, without direction, to [same complex] CSK, HER2.
ERBB4 is inhibited by (-) [inhibition, shared input] CDC37, ERBIN, HSP90AA1.